Trehalose biosynthesis in Mycobacterium bovis (strain ATCC BAA-935 / AF2122/97)

Class: Glycan biosynthesis

Member: Trehalose-6-phosphate synthase, gene otsA (BQ2027_MB3520), UniProt Q7TWE1, EC 2.4.1.15, 2.4.1.347
  ADP-alpha-D-glucose + D-glucose 6-phosphate = alpha,alpha-trehalose 6-phosphate + ADP + H(+) [RHEA:53880]
  CDP-alpha-D-glucose + D-glucose 6-phosphate = alpha,alpha-trehalose 6-phosphate + CDP + H(+) [RHEA:53884]
  GDP-alpha-D-glucose + D-glucose 6-phosphate = alpha,alpha-trehalose 6-phosphate + GDP + H(+) [RHEA:14605]
  TDP-alpha-D-glucose + D-glucose 6-phosphate = 5-methyl-UDP + alpha,alpha-trehalose 6-phosphate + H(+) [RHEA:53888]
  D-glucose 6-phosphate + UDP-alpha-D-glucose = alpha,alpha-trehalose 6-phosphate + UDP + H(+) [RHEA:18889]
  Function: Probably involved in the osmoprotection via the biosynthesis of trehalose and in the production of glycogen and alpha-glucan via the TreS-Pep2 branch involved in the biosynthesis of maltose-1-phosphate (M1P). Catalyzes the transfer of glucose from UDP-glucose (UDP-Glc) to D-glucose 6-phosphate (Glc-6-P) to form trehalose-6-phosphate. Probably also able to use ADP-Glc, CDP-Glc, GDP-Glc and TDP-Glc as glucosyl donors.
  Evidence for the pathway: by similarity
Member: Trehalose-phosphate phosphatase, gene otsB (BQ2027_MB3407), UniProt Q7TWL7, EC 3.1.3.12
  alpha,alpha-trehalose 6-phosphate + H2O = alpha,alpha-trehalose + phosphate [RHEA:23420]
  Cofactors: Mg(2+)
  Function: Removes the phosphate from trehalose 6-phosphate to produce free trehalose.
